Ortholog: NADH-dependent fumarate reductase subunit D
KEGG ortholog K18559
Symbol: frdD

Reactions catalysed:
Succinate + NAD+ <=> Fumarate + NADH + H+ (R00402)

Pathways:
Carbon fixation pathways in prokaryotes (map00720)
Carbon metabolism (map01200)

Modules:
Reductive citrate cycle (Arnon-Buchanan cycle) (M00173)
